NAT2 (Homo sapiens): relations recorded in Comparative Toxicogenomics Database
Pathway Commons computed the links between genes from records about chemicals. Many just mean that two genes share a chemical or a treatment in the cited papers.

NAT2 catalyses a step that follows the step catalysed by CYP1A1 [PMID 12222688, 12618593, 16167840, 17279779, 18842621, 28536864 and 1 more]; CYP1A2 [PMID 1302044, 12222688, 12618593, 16167840, 17279779, 17909072 and 6 more]; CYP1B1 [PMID 12222688, 12618593, 17279779, 18842621, 28536864, 29596660]; CYP2C19 [PMID 12222688, 12618593, 17279779, 18842621, 28536864, 29596660]; SLCO1B1 [PMID 15627487, 21430235]; SLCO1B3 [PMID 15627487, 21430235]; SLCO2B1 [PMID 15627487, 21430235].
NAT2 catalyses a step that precedes the step catalysed by MPO [PMID 18544910, 26867495].
NAT2 changes the state of ADIPOQ [PMID 24802182]; AGER [PMID 19833897]; AHR [PMID 18180859, 29681089, 29724254, 32376357]; ALB [PMID 16313995]; APOB [PMID 19489629]; APOE [PMID 24802182]; APRT [PMID 9150757]; AR [PMID 12970580, 24555532, 29681089]; AREG [PMID 22820758, 23159501, 23548138, 29681089]; ATF6 [PMID 19675143, 20554909, 29681089]; AZGP1 [PMID 24802182]; BAK1 [PMID 28189646, 29681089]; BCL2L1 [PMID 28189646, 29681089]; BID [PMID 12388107, 12576300, 17265450, 19587355, 29681089]; C1R [PMID 24802182]; C1S [PMID 24802182]; CALU [PMID 24802182]; CASP1 [PMID 27783111, 28814068, 29681089, 30878009, 31313453, 31836503 and 5 more]; CASP3 [PMID 16946128, 17309078, 18004065, 20554909, 22524206, 23453443 and 23 more]; CASP9 [PMID 19675143, 26867688, 29681089, 30431688, 32985769, 34718062]; CCL2 [PMID 10359894, 10919993, 16600694, 17618502, 17665966, 19158351 and 10 more]; CCL5 [PMID 10359894, 10919993, 29681089, 32487172]; CDKN2A [PMID 29681089, 31551408]; CEACAM1 [PMID 19924377]; CEBPA [PMID 24376792].
NAT2 changes the state of CEBPB [PMID 24376792]; CEBPD [PMID 24376792]; CFL1 [PMID 24802182]; CHD2 [PMID 29042441]; COL1A1 [PMID 24802182]; COL1A2 [PMID 24802182]; COL3A1 [PMID 24802182]; COL4A2 [PMID 24802182]; COL5A1 [PMID 24802182]; COL6A1 [PMID 24802182]; COL6A2 [PMID 24802182]; CRP [PMID 19675143, 29681089]; CSF2 [PMID 10051702, 10645887, 11694458, 17618502, 19460412, 20801209 and 6 more]; CSF3 [PMID 20026096, 29681089]; CTSL [PMID 24802182]; CXCL1 [PMID 23638009, 25219656, 27377055, 28555929, 29681089, 31822346]; CXCL5 [PMID 32613381]; CXCL8 [PMID 10051702, 10359894, 10919993, 15744755, 17450221, 17618502 and 33 more]; CYP1A1 [PMID 18180859, 29681089, 29724254, 32376357]; DAXX [PMID 14505347]; DNMT1 [PMID 29681089, 31551408]; DNMT3B [PMID 29681089, 31551408]; DPP4 [PMID 18544910, 24687332]; EDN1 [PMID 24376792]; ENO1 [PMID 24802182].
NAT2 changes the state of ENO2 [PMID 24802182]; EP300 [PMID 17395887, 25192544, 29681089]; ERBB2 [PMID 18655187]; EREG [PMID 29681089, 29703138]; ESR1 [PMID 15253042, 29681089]; EZH2 [PMID 29681089, 31551408]; FGF2 [PMID 29681089, 31026735]; FN1 [PMID 16320596, 21829520, 24802182]; GCG [PMID 838844]; GH1 [PMID 838844]; GHRL [PMID 28834253]; GPT [PMID 37586544]; GSDMD [PMID 35607288]; GSN [PMID 24802182]; HBB [PMID 25679220, 28911973]; HIBCH [PMID 24802182]; HIF1A [PMID 25192544]; HMGB1 [PMID 19833897]; HNF4A [PMID 17992261]; HP [PMID 24802182]; HPRT1 [PMID 17483118, 19243127, 36040704]; HSP90AA1 [PMID 18655187]; HSP90B1 [PMID 24802182]; HSPA1A [PMID 19675143, 29681089]; HSPB1 [PMID 24802182].
NAT2 changes the state of ICAM1 [PMID 15304054]; IFNG [PMID 19159656, 28253935, 29202419, 29681089, 32620109]; IL10 [PMID 17618502, 23638009, 26588473, 29681089, 32620109]; IL13 [PMID 29681089, 32725971, 36549504]; IL17A [PMID 29681089, 31086988, 35670047]; IL18 [PMID 17630318, 29681089, 34212273, 35607288]; IL1A [PMID 21818627, 23962744, 28341207, 29103985, 29681089]; IL1B [PMID 15744755, 17618502, 18406506, 18700232, 19861503, 20026096 and 26 more]; IL24 [PMID 29681089, 29703138]; IL4 [PMID 19159656, 23618096, 29681089]; IL5 [PMID 26588473, 29681089, 32725971]; IL6 [PMID 11216681, 14766238, 15304054, 15528032, 15744755, 17301066 and 54 more]; IL7 [PMID 20026096, 29681089]; INS [PMID 838844, 9032110, 10430617, 10967106, 15153144, 15531508 and 22 more]; IRS1 [PMID 10430617]; JUN [PMID 19833897, 28478229]; KCNMA1 [PMID 21413024]; KCNMB1 [PMID 21413024]; KDM2A [PMID 29681089, 31551408]; LYZ [PMID 29681089, 31301536]; MAFA; MAP3K5 [PMID 14505347]; MMP1 [PMID 19337515, 29681089, 29731195]; MMP2 [PMID 26179980, 29559844, 29681089]; MMP9 [PMID 28478229, 29681089, 29716632, 35247514].
NAT2 changes the state of MTOR; MUC5AC [PMID 29681089, 29787794]; NAMPT [PMID 23536823]; NCOR1 [PMID 33930463]; NFKB1 [PMID 16890772, 29681089]; NOTCH1 [PMID 29681089, 33159583]; NR2F1 [PMID 17992261]; PAIP2 [PMID 12820898]; PARP1 [PMID 17309078, 27187980, 28478229, 29681089, 35303175]; PDGFB [PMID 28189646, 29681089]; PEBP1 [PMID 24802182]; PIK3R1 [PMID 10430617]; PKM [PMID 23086999]; PPARGC1A [PMID 35445903]; PSMB5 [PMID 24802182]; PTGDS [PMID 24802182]; PTGS2 [PMID 17395887, 29681089]; PTK2 [PMID 16946128, 17065336, 17309078, 17680010, 18973755, 19573573 and 16 more]; RELA [PMID 16890772, 19833897, 21665565, 28478229, 29681089, 33930463]; S100A12 [PMID 19833897]; S100A8 [PMID 19833897]; S100A9 [PMID 24802182]; SELE [PMID 15304054]; SERPINE1 [PMID 16320596]; SERPINF1 [PMID 24802182].
NAT2 changes the state of SHBG [PMID 17992261]; SIRT1 [PMID 24451382]; SLC2A5 [PMID 12820898]; SOD1 [PMID 12626432]; SOD2 [PMID 17309078, 24802182]; SRI [PMID 33930463]; TAGLN [PMID 24802182]; TAS1R1 [PMID 33992720]; TAS1R2 [PMID 33992720]; TAS1R3 [PMID 33992720]; TCF19 [PMID 29042441]; TET1 [PMID 29681089, 31551408]; TGFA [PMID 22820758, 24555532, 29681089]; TGFB1 [PMID 11216681, 15744755, 17199790, 29681089]; TIMP1 [PMID 24802182, 29681089, 29716632, 31743964]; TNF [PMID 8886760, 10919993, 11726202, 15613243, 15744755, 16705808 and 35 more]; TNFRSF11B [PMID 19924377]; TSLP [PMID 18049884, 29681089, 31743964]; TXN [PMID 24802182]; UCHL3 [PMID 24802182]; VCAM1 [PMID 15304054]; VEGFA [PMID 12147617, 17630318, 29681089, 29703138, 31026735]; VIM [PMID 24802182]; XBP1 [PMID 31022492]; XRCC5 [PMID 22926048].
NAT2 changes the state of XRCC6 [PMID 22926048]; YY1 [PMID 35445903].
NAT2 controls consumption of 1,7-dimethylxanthine [PMID 19215233]; 2,5-dimethylaniline [PMID 33136180]; 2-Amino-3-methyl-9H-pyrido[2,3-b]indole [PMID 28160022]; 2-Amino-9H-pyrido[2,3-b]indole [PMID 28160022]; 2-naphthylamine [PMID 12618593, 36040704]; 2-phenylethylamine [PMID 36138126]; 3,4,8-Trimethyl-1H,2H,3H-imidazo[4,5-F]quinoxalin-2-imine [PMID 28160022]; 3,4-dichloroaniline [PMID 15627487]; 3,4-methylenedioxymethamphetamine [PMID 36138126]; 3-methyl-3H-imidazo[4,5-f]quinolin-2-amine [PMID 28160022]; 4,4'-methylene-bis-(2-chloroaniline) [PMID 29180287]; 4-Hexyloxyaniline [PMID 15627487]; 4-chloroaniline [PMID 15627487]; Glu-P-1 [PMID 28160022]; Glu-P-2 [PMID 28160022]; MeIQ [PMID 28160022]; MeIQx [PMID 28160022]; N-Hydroxy-IQ [PMID 12067565]; N-hydroxy-PhIP [PMID 12222688, 12618593, 18842621, 28536864, 29596660]; amine [PMID 12505289, 15122594]; aniline [PMID 15627487]; benzene [PMID 15226677]; biphenyl-4-amine [PMID 8425184, 12222688, 16482518, 16815960, 16857729, 18842621 and 2 more]; caffeine [PMID 14586384, 14586387, 14747882, 15199075, 15327588, 15558239 and 2 more]; chlorzoxazone [PMID 14586387].
NAT2 controls consumption of dapsone [PMID 14528063]; dextromethorphan [PMID 15199075]; dimethocaine [PMID 24309420, 36138126]; heterocyclic compound [PMID 12505289]; hydralazine [PMID 15627487]; isoniazide [PMID 11379777, 15546075, 15565348, 15627487, 15855489, 15908628 and 8 more]; mesalamine [PMID 15627487]; phenylhydrazine [PMID 15627487]; polycyclic arene [PMID 15122594]; procainamide [PMID 15930747]; psychotropic drug [PMID 36138126]; sulfadiazine [PMID 15843491]; sulfamethazine [PMID 11470991, 12222688, 15627487, 15880531, 21317369, 28516247 and 2 more]; sulfamethoxazole [PMID 16847467]; sulfapyridine [PMID 18167504]; sulfasalazine [PMID 12465141, 15032315, 19560446]; sulfonamide [PMID 15627487].
NAT2 controls expression of H2AX [PMID 36138126].
NAT2 controls production of 5-acetamido-6-formamido-3-methyluracil [PMID 19215233]; Glucose; N'-acetylisoniazid [PMID 18544910]; hydrazine [PMID 18544910].
NAT2 has its state changed by GCLC [PMID 18556457, 20810355]; SLC39A8 [PMID 18556457, 20810355]; SP1 [PMID 18556457, 20810355].
NAT2 is affected by 17beta-estradiol [PMID 18709148, 20106945, 31614463]; 2,3,7,8-tetrachlorodibenzodioxine [PMID 18434241, 19684285, 19933214]; 4,4'-methylene-bis-(2-chloroaniline); 4-Nitrosobiphenyl [PMID 19842618]; Glucose [PMID 36156098]; MeIQ [PMID 37423373]; MeIQx [PMID 22138251, 37423373]; N-hydroxy-2-acetamidofluorene [PMID 19842618]; N-hydroxy-4-acetylaminobiphenyl [PMID 15720122, 19842618]; PhIP [PMID 22138251, 29549414, 37423373]; aflatoxin B1 [PMID 22100608, 31542801]; benzo[a]pyrene [PMID 27901495, 30439556, 32234424]; bisphenol A [PMID 31601247]; butyric acid [PMID 30439556]; cadmium dichloride; calcitriol [PMID 21592394, 27107558]; carbamazepine [PMID 17112801]; cyclosporin A [PMID 19770486, 20106945, 27989131]; hydrogen peroxide [PMID 15644493, 19248797]; ochratoxin A [PMID 26505656]; paracetamol [PMID 18544908, 21420995, 29067470]; pentachlorophenol [PMID 29596660]; perfluorooctane-1-sulfonic acid [PMID 27153767]; peroxynitrous acid [PMID 15644493, 19248797]; quercetin [PMID 19215233].
NAT2 is affected by sodium acetate trihydrate [PMID 36156098]; testosterone [PMID 21592394]; trichostatin A [PMID 24935251, 30439556]; valproic acid [PMID 24935251, 25979313, 28001369]; xanthohumol [PMID 22138251].